# ZNF84
Organism: Homo sapiens
Identifier: P51523
Protein name: Zinc finger protein 84

Regulation collected from pathway and interaction resources:
Transcription factors without a cited paper, each regulates transcription of ZNF84: STAT1 [KEGG, PAZAR, DoRothEA confidence A]

Intercellular roles and location: intracellular